A lipid-related gene of Arabidopsis thaliana (LIPID MAPS Proteome Database).

EC Number: 2.4.1.207
KEGG pathways: Plant hormone signal transduction
GO function: hydrolase activity, hydrolyzing O-glycosyl compounds (IEA); xyloglucan:xyloglucosyl transferase activity (IDA)
GO process: cellular glucan metabolic process (IEA); plant-type cell wall organization (TAS); response to auxin (IEP); response to brassinosteroid (IEP); response to cold (IEP); response to heat (IEP); response to mechanical stimulus (IEP)
GO component: Golgi apparatus (IDA); apoplast (IEA); cell wall (IDA)
Domains: Concanavalin A-like lectin/glucanase domain; Glycoside hydrolase, family 16; Glycoside hydrolase, family 16, active site; Xyloglucan endo-transglycosylase, C-terminal; Xyloglucan endotransglucosylase/hydrolase

This is XTH22, xyloglucan endotransglucosylase/hydrolase protein 22 (Arabidopsis thaliana).